Relations of Homo sapiens creatinine in HumanCyc, through Pathway Commons
These relations were computed from reaction records, so a cited paper may support only one of the underlying steps.

creatinine is produced from N-phosphocreatinate(2-) [PMID 3997888, 20238607].